Aminoacyl-tRNA biosynthesis in Saccharomyces cerevisiae S288C
Subsystem of Smallbone2013 - Yeast metabolic model with linlog rate law (BioModels BIOMD0000000471), a genome-scale metabolic model of Saccharomyces cerevisiae S288C. It holds 20 reactions.
The model assigns no subsystems; reactions are grouped by the KEGG pathway of their KEGG reaction, so a group may be only a fragment of its pathway.

1. alanyl-tRNA synthetase
   ATP + L-alanine + tRNA(Ala) <-> Ala-tRNA(Ala) + AMP + diphosphate  (cell)

2. arginyl-tRNA synthetase
   ATP + L-arginine + tRNA(Arg) <-> AMP + Arg-tRNA(Arg) + diphosphate  (cell)

3. Asparaginyl-tRNA synthetase
   ATP + L-asparagine + tRNA(Asn) <-> AMP + Asn-tRNA(Asn) + diphosphate  (cell)

4. Aspartyl-tRNA synthetase
   ATP + L-aspartate + tRNA(Asp) <-> AMP + Asp-tRNA(Asp) + diphosphate  (cell)

5. cysteinyl-tRNA synthetase
   ATP + L-cysteine + tRNA(Cys) <-> AMP + Cys-tRNA(Cys) + diphosphate  (cell)

6. glutaminyl-tRNA synthetase
   ATP + L-glutamine + tRNA(Gln) <-> AMP + diphosphate + Gln-tRNA(Gln)  (cell)

7. glutamyl-tRNA synthetase
   ATP + L-glutamate + tRNA(Glu) <-> AMP + diphosphate + Glu-tRNA(Glu)  (cell)

8. glycyl-tRNA synthetase
   ATP + L-glycine + tRNA(Gly) <-> AMP + diphosphate + Gly-tRNA(Gly)  (cell)

9. histidyl-tRNA synthetase
   ATP + L-histidine + tRNA(His) <-> AMP + diphosphate + His-tRNA(His)  (cell)

10. isoleucyl-tRNA synthetase
   ATP + L-isoleucine + tRNA(Ile) <-> AMP + diphosphate + Ile-tRNA(Ile)  (cell)

11. leucyl-tRNA synthetase
   ATP + L-leucine + tRNA(Leu) <-> AMP + diphosphate + Leu-tRNA(Leu)  (cell)

12. lysyl-tRNA synthetase
   ATP + L-lysine + tRNA(Lys) <-> AMP + diphosphate + Lys-tRNA(Lys)  (cell)

13. methionyl-tRNA synthetase
   ATP + L-methionine + tRNA(Met) <-> AMP + diphosphate + Met-tRNA(Met)  (cell)

14. phenylalanyl-tRNA synthetase
   ATP + L-phenylalanine + tRNA(Phe) <-> AMP + diphosphate + Phe-tRNA(Phe)  (cell)

15. prolyl-tRNA synthetase
   ATP + L-proline + tRNA(Pro) <-> AMP + diphosphate + Pro-tRNA(Pro)  (cell)

16. seryl-tRNA synthetase
   ATP + L-serine + tRNA(Ser) <-> AMP + diphosphate + Ser-tRNA(Ser)  (cell)

17. threonyl-tRNA synthetase
   ATP + L-threonine + tRNA(Thr) <-> AMP + diphosphate + Thr-tRNA(Thr)  (cell)

18. tryptophanyl-tRNA synthetase
   ATP + L-tryptophan + tRNA(Trp) <-> AMP + diphosphate + Trp-tRNA(Trp)  (cell)

19. tyrosyl-tRNA synthetase
   ATP + L-tyrosine + tRNA(Tyr) <-> AMP + diphosphate + Tyr-tRNA(Tyr)  (cell)

20. valyl-tRNA synthetase
   ATP + L-valine + tRNA(Val) <-> AMP + diphosphate + Val-tRNA(Val)  (cell)